MNXR180377: TR_met1117_c_x

Reaction: (E)-sinapaldehyde (MNXM2283) [side 1] = (E)-sinapaldehyde (MNXM2283) [side 2]
Mass and charge balanced. Transport between compartments.
Compounds:
- (E)-sinapaldehyde (MNXM2283; chebi:27949), C11H12O4, charge 0, SMILES COC1=CC(/C=C/C=O)=CC(OC)=C1O

The same reaction in each source database:
- ModelSEED rxn33809 (TR_met1117_c_x): Sinapaldehyde [inside] = Sinapaldehyde [outside]
- ModelSEED rxn33810 (TR_met1117_c_r): Sinapaldehyde [inside] = Sinapaldehyde [outside]
